MNXR189384: quinoline-4-carboxylate 2-oxidoreductase

Reaction: AH2 (MNXM1105763) + 2-oxo-1,2-dihydroquinoline-4-carboxylate (MNXM4301) = A (MNXM35) + quinoline-4-carboxylate (MNXM4097) + H2O (WATER)
Not balanced or not checked.
EC numbers: 1.3.99.19 (quinoline-4-carboxylate 2-oxidoreductase)

The same reaction in each source database:
- Rhea 14949: quinoline-4-carboxylate + A + H2O = 2-oxo-1,2-dihydroquinoline-4-carboxylate + AH2
